PALM (Homo sapiens): relations recorded in Comparative Toxicogenomics Database

PALM is affected by 17beta-estradiol [PMID 23019147]; 2,2',5,5'-tetrachlorobiphenyl [PMID 36804509]; 4,4'-sulfonyldiphenol [PMID 31601247, 34186270]; Arsenic [PMID 21291286]; Bisphenol B [PMID 34186270]; FR900359 [PMID 37730182]; N(alpha)-methyl-L-tryptophan [PMID 31054353]; aflatoxin B1 [PMID 21641981, 30157460]; all-trans-retinoic acid [PMID 33167477]; benzo[a]pyrene [PMID 27901495, 30157460]; benzo[e]pyrene [PMID 30157460]; bisphenol A [PMID 31601247, 34186270]; bisphenol F [PMID 34186270]; cisplatin [PMID 27392435]; coumarin [PMID 35688186]; dioxygen [PMID 26516004]; fulvestrant [PMID 31601247]; genistein [PMID 23019147]; methapyrilene [PMID 30157460]; nickel atom [PMID 25583101]; niclosamide [PMID 36318118]; paracetamol [PMID 22230336]; sulforaphane [PMID 31838189]; sunitinib [PMID 31533062]; testosterone [PMID 33359661].
PALM is affected by valproic acid [PMID 29154799]; zoledronic acid [PMID 24714768].